Regulon: RirA regulon
Species: Mesorhizobium sp. BNC1
Database: RegPrecise 3
Biological process: Iron homeostasis
Effector: Iron ion, (Fe2+)
Regulator family: Rrf2
Regulator locus tag: Meso_1445
Regulog: RirA - Rhizobiales
Regulator type: Transcription factor
Regulation mode: repressor
Size: 19 genes in 5 operons
Method: comparative genomics reconstruction; positions are relative to the first gene's start codon

Regulated operons:
- hmuP-hmuT-hmuU-hmuV. Sites: GTTGAGTAAATCTATCCGG at -129 (score 3.8); GTTGATTATTGATGTCAAG at -91 (score 5). Genes: hmuP (Meso_1441): Hemin ABC transporter, hemin uptake protein; hmuT (Meso_1442): Hemin ABC transporter, periplasmic protein; hmuU (Meso_1443): Hemin ABC transporter, permease protein; hmuV (Meso_1444): Hemin ABC transporter, ATPase protein.
- hmuR-Meso_1439-exbB-exbD-exbD1-tonB-Meso_1434-PF03992. Site: CTTGACATCAATAATCAAC at -144 (score 5). Genes: hmuR (Meso_1440): TonB-dependent iron siderophore receptor protein; Meso_1439: hypothetical protein; exbB (Meso_1438): Ferric siderophore transport system, proton channel; exbD (Meso_1437): Biopolymer transport protein ExbD/TolR; exbD1 (Meso_1436): Biopolymer transport protein ExbD/TolR; tonB (Meso_1435): Ferric siderophore transport system energy transducer; Meso_1434: hypothetical protein; PF03992 (Meso_1433): Hypothetical monooxygenase.
- fhuA2-rhtX-mxcD. Site: GTTGACATTGATAATCATG at -107 (score 4.9). Genes: fhuA2 (Meso_0338): TonB-dependent siderophore receptor; rhtX (Meso_0337): MFS family transporter; mxcD (Meso_0336): Siderophore-interacting protein.
- fbpA-fbpB. Site: CTTGACTACTATAGTTTAG at -155 (score 4.3). Genes: fbpA (Meso_0170): Ferric iron ABC transporter, periplasmic protein; fbpB (Meso_0169): Ferric iron ABC transporter, permease protein.
- bfd-bfr. Site: CATGACCTTGAAAGTCAAG at -232 (score 4.8). Genes: bfd (Meso_4047): Bacterioferritin ferredoxin; bfr (Meso_4048): bacterioferritin (Cytochrome B-1) (Cytochrome B-557).
